Organism: Staphylococcus aureus subsp. aureus N315
Source: RegPrecise 3
Regulator type: Transcription factor
Regulation mode: activator
Size: 2 genes in 1 operons
Method: comparative genomics reconstruction; positions are relative to the first gene's start codon

Regulated operons:
- pdxS-pdxT. Site: ACTGACCT-(16)-TTTGTACC-(7)-ATATCAGT at -96 (score 10.5). Genes: pdxS (SA0477): Pyridoxine biosynthesis glutamine amidotransferase, synthase subunit (EC 2.4.2.-); pdxT (SA0478): Pyridoxine biosynthesis glutamine amidotransferase, glutaminase subunit (EC 2.4.2.-).

Regulon: PdxR regulon
Biological process: Pyridoxine biosynthesis
Effector: Pyridoxal-5-phosphate
Regulator family: GntR/MocR
Regulator locus tag: SA0476
Regulog: PdxR - Staphylococcaceae
